# Arachidonyl-CoA
KEGG compound C02249
Also called: Arachidonoyl-CoA; (5Z,8Z,11Z,14Z)-Icosatetraenoyl-CoA

Properties:
  Formula: C41H66N7O17P3S
  Exact mass: 1053.3449
  Mol weight: 1053.99

Reactions:
  ATP + Arachidonate + CoA <=> AMP + Diphosphate + Arachidonyl-CoA (R01598, EC 6.2.1.15)
  Arachidonyl-CoA + CDP-acylglycerol <=> CoA + CDP-diacylglycerol (R01798)
  Arachidonyl-CoA + H2O <=> CoA + Arachidonate (R08183, EC 3.1.2.2)
  8,11,14-Eicosatrienoyl-CoA + 2 Ferrocytochrome b5 + Oxygen + 2 H+ <=> Arachidonyl-CoA + 2 Ferricytochrome b5 + 2 H2O (R11059, EC 1.14.19.44)

Pathways:
  Biosynthesis of unsaturated fatty acids (map01040)
  Fatty acid metabolism (map01212)
  Ferroptosis (map04216)
  Ovarian steroidogenesis (map04913)

Classification:
  Lipids > FA  Fatty acyls > FA07 Fatty esters > FA0705 Fatty acyl CoAs

Cross-references:
  CAS: 17046-56-9
  PubChem: 5312
  ChEBI: 15514
  LIPIDMAPS: LMFA07050288
  PDB-CCD: 3IX[PDBj]
  J-GLOBAL: J1.245.388D
